Pathway figure: OAS-RNase L pathway at the junction of infection and inflammation
Paper: The OAS-RNase L pathway: insights from experiments of nature. Danyel Lee, et al. Sci Immunol. 2026 Jan 09;11(115). PMC12922763, F3

Caption: The catalytically active OASs (OAS1, OAS2, OAS3) bind cytosolic double-stranded RNA of various origins (viral genome, viral replication intermediates, endogenous self-RNA or RNA from damaged cells), which then produce 2’-5’ oligoadenylates (2–5A) as secondary messengers, which activate the latent RNase L. Activated RNase L then cleaves single-stranded RNA of viral or host origin. The OAS-RNase L pathway contributes to the antiviral response in tissue-resident cells (e.g., epithelial cells, fibroblasts), whereas, in mononuclear phagocytes, it plays a key role in limiting the RIG-I/MDA5–MAVS-dependent inflammatory response
